Curated chemical-gene interactions, Comparative Toxicogenomics Database
Organism: Rattus norvegicus

The compound results in increased expression of protein:
- Ccnd1, Cdk4, Rb1 (PMID 16896691)
- Pcna, Ptgs2 (PMID 16621493)
- Alb (PMID 17044644)

The compound results in increased expression of mRNA:
- Pla2g4a, Ptges, Ptgs2 (PMID 16621493)
- Cyp4b1 (PMID 16673812)

The compound results in decreased expression of protein:
- Cdkn2a (PMID 16896691)
- Sod1 (PMID 17044644)

The compound results in increased phosphorylation of protein:
- Rb1 (PMID 16896691)

Compound: terephthalic acid (MeSH C011363)
